Rosuvastatin Action Pathway
Source: PathBank, through Pathway Commons. Organism: Homo sapiens.
Genes (23): ACAT1, ACAT2, CYP51A1, DHCR24, EBP, FDFT1, FDPS, GGPS1, HMGCR, HMGCS2, HSD17B7, IDI1, LIPA, LSS, MSMO1, MVD, MVK, NSDHL, PMVK, SC5D, SOAT1, SQLE, TM7SF2
Small molecules (35): (3S)-3-hydroxy-3-methylglutaryl-CoA; (R)-5-diphosphomevalonic acid; (R)-5-phosphomevalonic acid; (S)-2,3-epoxysqualene; 14-demethyllanosterol; 2-trans,6-trans-farnesyl diphosphate; 24,25-dihydrolanosterol; 3-Keto-4-methylzymosterol; 4,4-Dimethyl-5a-cholesta-8-en-3b-ol; 4,4-dimethyl-5alpha-cholesta-8,14,24-trien-3beta-ol; 4a-Carboxy-4b-methyl-5a-cholesta-8,24-dien-3b-ol; 4alpha-methylzymosterol; 5alpha-cholest-7-en-3beta-ol; 5alpha-cholest-8-en-3beta-ol; 5alpha-cholesta-7,24-dien-3beta-ol; 7-dehydrodesmosterol; 8-Dehydrocholesterol; Coenzyme A; acetoacetyl-CoA; acetyl-CoA; calciol; cholesta-5,7-dien-3beta-ol; cholesterol; cholesteryl ester; desmosterol; formic acid; geranyl diphosphate; hexadecanoic acid; isopentenyl diphosphate; lanosterol; mevalonic acid; prenyl diphosphate; squalene; water; zymosterol
These relations were computed from reaction records, so a cited paper may support only one of the underlying steps.

Relations between its molecules:
- ACAT1 catalyses a step that precedes the step catalysed by ACAT2 [PMID 5725512, 15733928, 17371050]; HMGCS2 [PMID 676035, 3709573, 5725512, 7893153, 11479731, 17371050].
- ACAT2 catalyses a step that precedes the step catalysed by ACAT1 [PMID 5725512, 15733928, 17371050]; HMGCS2 [PMID 1358203, 7893153, 15733928].
- CYP51A1 catalyses a step that precedes the step catalysed by TM7SF2 [PMID 2007571, 3771545, 8619637, 11969204, 12618959, 16784888 and 1 more].
- DHCR24 catalyses a step that precedes the step catalysed by CYP51A1, MSMO1; EBP [PMID 10391218, 10391219, 11519011, 14404284, 17984220, 19520779 and 2 more]; SC5D [PMID 3037232, 10344195, 10786622, 11519011, 12189593, 17984220 and 2 more].
- EBP catalyses a step that precedes the step catalysed by DHCR24 [PMID 3037232, 9894009, 10391219, 11519011, 12133002, 17984220 and 2 more]; SC5D [PMID 2422166, 3997841, 9291139, 9894009, 10344195, 10391218 and 8 more].
- FDFT1 catalyses a step that precedes the step catalysed by SQLE [PMID 7864626, 10666321, 10896663].
- FDPS catalyses a step that precedes the step catalysed by GGPS1 [PMID 7295734, 9741684, 10026212, 16684881, 16698791, 33246356].
- GGPS1 catalyses a step that precedes the step catalysed by FDPS [PMID 7295734, 9741684, 10026212, 16684881, 16698791, 33246356].
- HMGCS2 catalyses a step that precedes the step catalysed by ACAT1 [PMID 676035, 3709573, 5725512, 7893153, 11479731, 17371050]; ACAT2 [PMID 1358203, 7893153, 15733928].
- LSS catalyses a step that precedes the step catalysed by CYP51A1 [PMID 2007571, 3771545, 5918048, 8593458, 8619637, 11969204 and 2 more]; DHCR24 [PMID 1577721, 3356951, 3746668, 5918048, 8593458, 14404284 and 3 more].
- MSMO1 catalyses a step that precedes the step catalysed by NSDHL [PMID 240818, 4401584, 7228857, 8663358, 10710235, 12829805 and 1 more].
- MVD catalyses a step that precedes the step catalysed by FDPS [PMID 7295734, 8188698, 8626466, 9741684, 10026212, 16684881 and 2 more]; GGPS1 [PMID 6833883, 8626466, 9741684, 10026212, 16684881, 16698791 and 6 more].
- NSDHL catalyses a step that precedes the step catalysed by HSD17B7 [PMID 4401584, 10710235, 11969204, 12829805, 14506130].
- SC5D catalyses a step that precedes the step catalysed by DHCR24, EBP.
- SQLE catalyses a step that precedes the step catalysed by LSS [PMID 5918048, 8593458, 10666321, 14766201].
- TM7SF2 catalyses a step that precedes the step catalysed by DHCR24; MSMO1 [PMID 16784888].
- 4a-Carboxy-4b-methyl-5a-cholesta-8,24-dien-3b-ol is consumed under control of NSDHL.
- Coenzyme A is consumed under control of ACAT1, ACAT2.
- Each of acetoacetyl-CoA, acetyl-CoA is consumed under control of ACAT1, ACAT2, HMGCS2.
- water is consumed under control of HMGCS2.
- squalene is consumed under control of SQLE [PMID 10666321].
- (S)-2,3-epoxysqualene is consumed under control of LSS [PMID 5918048, 8593458, 14766201, 17925399, 17925400, 18830876 and 1 more].
- (3S)-3-hydroxy-3-methylglutaryl-CoA is consumed under control of HMGCR [PMID 2991281, 6833883, 17015489, 18216769].
- hexadecanoic acid is consumed under control of LIPA, SOAT1.
- (R)-5-diphosphomevalonic acid is consumed under control of MVD [PMID 6833883, 8188698, 8626466, 17015489, 18216769].
- prenyl diphosphate is consumed under control of FDPS, GGPS1 [PMID 9741684, 10026212, 16684881, 33246356]; IDI1.
- cholesterol is consumed under control of DHCR24, LIPA; SOAT1 [PMID 8049197, 8407899, 9020103, 9756920, 9857049, 10438503 and 4 more].
- 5alpha-cholesta-7,24-dien-3beta-ol is consumed under control of DHCR24 [PMID 3037232, 11519011, 17984220, 19520779, 19520780].
- lanosterol is consumed under control of CYP51A1 [PMID 2007571, 3771545, 8619637, 11969204, 18694951, 20149798]; DHCR24 [PMID 1577721, 3356951, 3746668, 14404284, 23050906, 24095826].
- isopentenyl diphosphate is consumed under control of FDPS, GGPS1, IDI1.
- 5alpha-cholest-7-en-3beta-ol is consumed under control of DHCR24; EBP [PMID 11111101]; SC5D [PMID 10344195, 10786622, 12189593, 12812989, 14404284, 26114596].
- geranyl diphosphate is consumed under control of FDPS, GGPS1 [PMID 9741684, 10026212, 16684881].
- 2-trans,6-trans-farnesyl diphosphate is consumed under control of FDFT1.
- (R)-5-phosphomevalonic acid is consumed under control of PMVK.
- desmosterol is consumed under control of DHCR24 [PMID 6833883, 11519011, 17015489, 17984220, 18216769, 19520779 and 2 more].
- cholesta-5,7-dien-3beta-ol is consumed under control of DHCR24, EBP, SC5D.
- 4,4-dimethyl-5alpha-cholesta-8,14,24-trien-3beta-ol is consumed under control of TM7SF2 [PMID 12618959, 16784888].
- zymosterol is consumed under control of DHCR24 [PMID 11519011, 14404284, 17984220, 19520779, 19520780, 26114596]; EBP [PMID 2422166, 9894009, 10391218, 10391219, 12133002].
- 14-demethyllanosterol is consumed under control of DHCR24, MSMO1.
- mevalonic acid is consumed under control of MVK [PMID 9392419].
- Each of 7-dehydrodesmosterol, 24,25-dihydrolanosterol is consumed under control of DHCR24.
- 3-Keto-4-methylzymosterol is consumed under control of HSD17B7.
- 4a-Carboxy-4b-methyl-5a-cholesta-8,24-dien-3b-ol is used to produce 3-Keto-4-methylzymosterol.
- Coenzyme A is used to produce acetyl-CoA.
- acetoacetyl-CoA is used to produce (3S)-3-hydroxy-3-methylglutaryl-CoA, Coenzyme A, acetyl-CoA.
- acetyl-CoA is used to produce (3S)-3-hydroxy-3-methylglutaryl-CoA, Coenzyme A, acetoacetyl-CoA.
- water is used to produce (3S)-3-hydroxy-3-methylglutaryl-CoA, Coenzyme A.
- squalene is used to produce (S)-2,3-epoxysqualene [PMID 1964954, 10666321].
- (S)-2,3-epoxysqualene is used to produce lanosterol [PMID 5918048, 8593458, 14766201, 17925399, 17925400, 18830876 and 1 more].
- (3S)-3-hydroxy-3-methylglutaryl-CoA is used to produce Coenzyme A, mevalonic acid.
- hexadecanoic acid is used to produce cholesteryl ester, water.
- (R)-5-diphosphomevalonic acid is used to produce isopentenyl diphosphate.
- prenyl diphosphate is used to produce isopentenyl diphosphate; geranyl diphosphate [PMID 9741684, 10026212, 16684881, 33246356].
- cholesterol is used to produce water; cholesteryl ester [PMID 4335615, 4340992, 8049197, 8407899, 9756920, 9829992 and 7 more]; desmosterol [PMID 11111101].
- 5alpha-cholesta-7,24-dien-3beta-ol is used to produce 5alpha-cholest-7-en-3beta-ol [PMID 7946524, 17984220, 19520779, 19520780]; 7-dehydrodesmosterol [PMID 3997841, 10344195, 12189593, 12812989].
- lanosterol is used to produce 4,4-dimethyl-5alpha-cholesta-8,14,24-trien-3beta-ol [PMID 2007571, 3771545, 7946524, 8619637, 10405341, 11111101 and 2 more]; 24,25-dihydrolanosterol [PMID 14404284, 23050906, 24095826]; formic acid.
- isopentenyl diphosphate is used to produce 2-trans,6-trans-farnesyl diphosphate, geranyl diphosphate, prenyl diphosphate.
- 5alpha-cholest-7-en-3beta-ol is used to produce 5alpha-cholesta-7,24-dien-3beta-ol [PMID 7946524]; 5alpha-cholest-8-en-3beta-ol [PMID 4475632, 5810070, 11111101, 12133002]; cholesta-5,7-dien-3beta-ol [PMID 10344195, 12189593, 12812989, 14404284, 26114596].
- geranyl diphosphate is used to produce 2-trans,6-trans-farnesyl diphosphate.
- 2-trans,6-trans-farnesyl diphosphate is used to produce squalene.
- (R)-5-phosphomevalonic acid is used to produce (R)-5-diphosphomevalonic acid.
- desmosterol is used to produce cholesterol [PMID 6833883, 11111101, 11519011, 17015489, 17984220, 18216769 and 2 more].
- cholesta-5,7-dien-3beta-ol is used to produce 5alpha-cholest-7-en-3beta-ol, 7-dehydrodesmosterol, 8-Dehydrocholesterol, calciol; cholesterol [PMID 9465114, 14404284, 15670717, 26114596].
- 4,4-dimethyl-5alpha-cholesta-8,14,24-trien-3beta-ol is used to produce 14-demethyllanosterol [PMID 7946524, 9878250, 11969204, 12618959, 16784888].
- zymosterol is used to produce 5alpha-cholesta-7,24-dien-3beta-ol [PMID 2422166, 10391218, 10391219]; 5alpha-cholest-8-en-3beta-ol [PMID 9291139, 9638657, 11519011, 12162789, 14404284, 17984220 and 3 more].
- 14-demethyllanosterol is used to produce 4a-Carboxy-4b-methyl-5a-cholesta-8,24-dien-3b-ol [PMID 6299366, 7430141, 14653780]; 4,4-Dimethyl-5a-cholesta-8-en-3b-ol.
- 4alpha-methylzymosterol is used to produce zymosterol [PMID 11108725].
- mevalonic acid is used to produce (R)-5-phosphomevalonic acid.
- 7-dehydrodesmosterol is used to produce desmosterol [PMID 9465114, 10329655, 11111101]; cholesta-5,7-dien-3beta-ol.
- 24,25-dihydrolanosterol is used to produce lanosterol.
- 3-Keto-4-methylzymosterol is used to produce 4alpha-methylzymosterol.
- Each of ACAT1, ACAT2 controls production of Coenzyme A, acetoacetyl-CoA, acetyl-CoA.
- CYP51A1 controls production of 4,4-dimethyl-5alpha-cholesta-8,14,24-trien-3beta-ol [PMID 2007571, 3771545, 8619637, 11969204, 20149798]; formic acid.
- DHCR24 controls production of 4,4-Dimethyl-5a-cholesta-8-en-3b-ol, 5alpha-cholesta-7,24-dien-3beta-ol, 7-dehydrodesmosterol, cholesta-5,7-dien-3beta-ol, desmosterol, lanosterol; cholesterol [PMID 6833883, 11519011, 17015489, 17984220, 18216769, 19520779 and 2 more]; 5alpha-cholest-8-en-3beta-ol [PMID 11519011, 14404284, 17984220, 19520779, 19520780, 26114596]; 5alpha-cholest-7-en-3beta-ol [PMID 3037232, 11519011, 17984220, 19520779, 19520780]; 24,25-dihydrolanosterol [PMID 1577721, 3356951, 3746668, 14404284, 23050906, 24095826].
- EBP controls production of cholesterol; 5alpha-cholesta-7,24-dien-3beta-ol [PMID 2422166, 9894009, 10391218, 10391219, 12133002]; 5alpha-cholest-8-en-3beta-ol [PMID 11111101].
- FDFT1 controls production of squalene [PMID 1318747, 7864626, 10896663].
- Each of FDPS, GGPS1 controls production of geranyl diphosphate [PMID 9741684, 10026212, 16684881, 33246356]; 2-trans,6-trans-farnesyl diphosphate.
- HMGCR controls production of Coenzyme A, mevalonic acid.
- HMGCS2 controls production of Coenzyme A; (3S)-3-hydroxy-3-methylglutaryl-CoA [PMID 1358203, 7893153, 11479731].
- HSD17B7 controls production of 4alpha-methylzymosterol [PMID 12829805].
- IDI1 controls production of prenyl diphosphate [PMID 8806705]; isopentenyl diphosphate.
- LIPA controls production of cholesteryl ester, water.
- LSS controls production of lanosterol [PMID 5918048, 8593458, 14766201, 17925399, 17925400, 18830876 and 1 more].
- MSMO1 controls production of 4a-Carboxy-4b-methyl-5a-cholesta-8,24-dien-3b-ol.
- MVD controls production of isopentenyl diphosphate.
- MVK controls production of (R)-5-phosphomevalonic acid.
- NSDHL controls production of 3-Keto-4-methylzymosterol.
- PMVK controls production of (R)-5-diphosphomevalonic acid [PMID 6833883, 11111079, 14729858, 16519518, 17015489, 18216769].
- SC5D controls production of 5alpha-cholest-7-en-3beta-ol; cholesta-5,7-dien-3beta-ol [PMID 10344195, 10786622, 12189593, 12812989, 14404284, 26114596].
- SOAT1 controls production of water; cholesteryl ester [PMID 8049197, 8407899, 9756920, 10438503, 11584272, 15850387 and 2 more].
- SQLE controls production of (S)-2,3-epoxysqualene [PMID 10666321].
- TM7SF2 controls production of 14-demethyllanosterol [PMID 12618959, 16784888].
- Coenzyme A reacts with acetoacetyl-CoA.
- acetoacetyl-CoA reacts with acetyl-CoA, water.
- acetyl-CoA reacts with water.
- hexadecanoic acid reacts with cholesterol.
- prenyl diphosphate reacts with isopentenyl diphosphate.
- isopentenyl diphosphate reacts with geranyl diphosphate.